# CG31140, CG31140 gene product from transcript CG31140-RB (Drosophila melanogaster)

Lipid-related gene in the LIPID MAPS Proteome Database (LMP008884). Gene ID 42836. UniProt Q9VCF2, Q7KS35, A8JR94.

Synonyms: CG13600; CG31452; CG5875; DGKt; Dmel\CG31140
Map Location: 95D1-95D4
Catalytic Activity: ATP + 1,2-diacyl-sn-glycerol = ADP + 1,2- diacyl-sn-glycerol 3-phosphate. {ECO:0000256 RuleBase:RU361128}.
Similarity: Belongs to the eukaryotic diacylglycerol kinase family. {ECO:0000256 RuleBase:RU361128}.
Similarity: Contains 1 DAGKc domain. {ECO:0000256 RuleBase:RU361128}.
Similarity: Contains 2 Ras-associating domains. {ECO:0000256 RuleBase:RU361128}.
Similarity: Contains 3 phorbol-ester/DAG-type zinc fingers. {ECO:0000256 RuleBase:RU361128}.
KEGG pathways: Glycerolipid metabolism; Glycerophospholipid metabolism; Metabolic pathways; Phosphatidylinositol signaling system
Reactome pathways: Effects of PIP2 hydrolysis; G alpha (q) signalling events; Gastrin-CREB signalling pathway via PKC and MAPK; GPCR downstream signaling; Hemostasis; Platelet activation, signaling and aggregation; Signaling by GPCR; Signal Transduction
GO function: ATP binding (IEA); diacylglycerol kinase activity (NAS); metal ion binding (IEA); NAD+ kinase activity (IEA)
GO process: intracellular signal transduction (IEA); lateral inhibition (IMP); phosphorylation (NAS); protein kinase C-activating G-protein coupled receptor signaling pathway (IEA)
Domains: ATP-NAD kinase-like domain; Diacylglycerol kinase, accessory domain; Diacylglycerol kinase, catalytic domain; Diacylglycerol/phorbol-ester binding; Protein kinase C-like, phorbol ester/diacylglycerol-binding domain; Ras-association; Ubiquitin-related domain